A drug

Properties:
  Formula: C31H25Cl2FN4O3
  Exact mass: 590.1288
  Mol weight: 591.46

Efficacy:
  Antineoplastic, MDM2 inhibitor

Targets:
  MDM2

Pathways of the targets:
  p53 signaling pathway (hsa04115)
  Ubiquitin mediated proteolysis (hsa04120)

The drug described above: Brigimadlin (JAN/USAN/INN)
KEGG drug D12842

Classification:
  Target-based classification of drugs > Enzymes > Transferases (EC2) > E3 ubiquitin-protein ligase > MDM2

Cross-references:
  CAS: 2095116-40-6
  PubChem: 497621255
